A compound

[Properties]
* Formula: C11H10O3
* Exact mass: 190.0630
* Mol weight: 190.19

The compound described above: 7-Ethoxycoumarin
KEGG compound C11052

[Cross-references]
* CAS: 31005-02-4
* PubChem: 13234
* ChEBI: 28184
* J-GLOBAL: J315H
